SBML model, repository sybila/biodivine-boolean-models: Zerrouk2023 - Large scale computational modeling of the M1 synovial macrophage in rheumatoid arthritis (part 1 of 3)

Publication: PMID 38272919

Created by CaSQ 1.3.0


Species
- IL18/IL18R1_complex: symbol csa6; levels 0-1
- TLR2/TLR6_complex: symbol csa14; levels 0-1; fixed
- TRAF2/TRAF6_complex: symbol csa466; levels 0-1
- TRAF6/TAB1/TAB2/TAK1_complex: symbol csa16; levels 0-1
- RELA/NFKB1_complex_M1 macrophage : nucleus: symbol csa9; levels 0-1
- IKK_complex: symbol csa8; levels 0-1
- IKKE/TBK1_complex: symbol csa58; levels 0-1; fixed
- RELA/NFKB1_complex_M1 macrophage : Cytoplasm: symbol csa13; levels 0-1
- ITGB1/ITGA1_complex: symbol csa297; levels 0-1; fixed
- TRAF6/IRAK1/IRAK4_complex: symbol csa11; levels 0-1
- TRAF6/ECSIT/MEKK1/TAB1/TAB2/TAK1_complex: symbol csa3; levels 0-1
- TNF/TNFRSF1A_complex: symbol csa39; levels 0-1
- MYD88/TIRAP/TOLLIP_complex: symbol csa12; levels 0-1
- UEV1A/UBC13_complex: symbol csa35; levels 0-1; fixed
- TLR9/DNA_complex: symbol csa20; levels 0-1
- IL1/IL1R_complex: symbol csa21; levels 0-1
- SMAD2/SARA_complex: symbol csa59; levels 0-1; fixed
- NFKBIA/RELA/NFKB1_complex: symbol csa2; levels 0-1; fixed
- SHP2/GRB2_complex: symbol csa57; levels 0-1
- GAL/GALR2_complex: symbol csa384; levels 0-1
- TRAM1/TRIF_complex: symbol csa76; levels 0-1
- GNA12/GNA13_complex: symbol csa386; levels 0-1
- notch1/JAG1_complex: symbol csa60; levels 0-1; fixed
- IRAK1/IRAK4_complex: symbol csa33; levels 0-1
- TLR3/dsRNA_complex: symbol csa36; levels 0-1
- GNB/GNG/GNAI3_complex: symbol csa88; levels 0-1; fixed
- TRAF2/RIP1/TRADD/TAK1/TAB1/TAB2_complex: symbol csa38; levels 0-1
- NFKB1/TPL2_complex: symbol csa17; levels 0-1; fixed
- GNB/GNG_complex: symbol csa87; levels 0-1
- CSF2RA/CSF2RB_complex: symbol csa41; levels 0-1; fixed
- IFNAR1/IFNAR2_complex: symbol csa43; levels 0-1; fixed
- ACVR2A/ACVR2B_complex: symbol csa70; levels 0-1; fixed
- ACVR2A/ACVR2B/INHBB_complex: symbol csa306; levels 0-1
- STAT3/STAT3_complex: symbol csa66; levels 0-1
- IFNAR1/IFNAR2/IFNb_complex: symbol csa44; levels 0-1
- STAT4/STAT4_complex: symbol csa84; levels 0-1
- RXRa/NUR77_complex: symbol csa56; levels 0-1
- IKKE/TBK1/TRAF3_complex: symbol csa26; levels 0-1
- TLR1/TLR2/biglycan_complex: symbol csa28; levels 0-1
- gamma secretase complex_complex: symbol csa62; levels 0-1; fixed
- NICD/CSL/SKIP/MAML1/ep300_complex: symbol csa63; levels 0-1
- FASL/FAS_complex: symbol csa91; levels 0-1
- HIF1_complex: symbol csa89; levels 0-1
- IL12RB_complex: symbol csa80; levels 0-1; fixed
- JAK2/TYK2_complex: symbol csa460; levels 0-1
- IL23R/IL12RB1_complex: symbol csa69; levels 0-1; fixed
- IL23R/IL12RB1/IL23_complex: symbol csa67; levels 0-1
- IL12RB/IL12_complex: symbol csa81; levels 0-1
- TLR7/TLR8/ssRNA_complex: symbol csa5; levels 0-1; fixed
- STAT1/STAT2/IRF9_complex: symbol csa49; levels 0-1
- STAT1/STAT1_complex: symbol csa54; levels 0-1
- SMAD2/SMAD4_complex: symbol csa75; levels 0-1
- IFNGR1/IFNGR2_complex: symbol csa64; levels 0-1; fixed
- IFNGR1/IFNGR2/IFNg_complex: symbol csa51; levels 0-1
- IL6/IL6R/IL6ST_complex: symbol csa82; levels 0-1
- ACKR3/CXCL12_complex: symbol csa85; levels 0-1
- CCL2/CCR2_complex: symbol csa86; levels 0-1
- CSF2RA/CSF2RB/CSF2_complex: symbol csa42; levels 0-1
- p300/SP1_complex: symbol csa73; levels 0-1
- NLRP3 INFLAMMASOME_complex: symbol csa90; levels 0-1
- IFNAR1/IFNAR2/IFNa_complex: symbol csa45; levels 0-1
- C5a/C5aR1_complex: symbol csa40; levels 0-1
- CXCR1/IL8_complex: symbol csa92; levels 0-1
- CCL21/CCR7_complex: symbol csa272; levels 0-1
- CXCL13/ACKR4_complex: symbol csa276; levels 0-1
- IKK1/IKK2_complex: symbol csa279; levels 0-1
- RELA/NFKB1/NFKBIE_complex: symbol csa280; levels 0-1; fixed
- TNFSF11/TNFRSF11_complex: symbol csa290; levels 0-1
- ITGB1/ITGA1/col4a_complex: symbol csa298; levels 0-1
- TLR1/TLR2_complex: symbol csa25; levels 0-1; fixed
- TLR4/Md2/CD14/fibrinogen_complex: symbol csa18; levels 0-1; fixed
- ACVR2A/ACVR2B/INHBA_complex: symbol csa71; levels 0-1
- IL11/IL11Ra/IL6ST_complex: symbol csa314; levels 0-1; fixed
- CXCL1/CXCR1_complex: symbol csa377; levels 0-1
- IFNE/IFNAR1/IFNAR2_complex: symbol csa378; levels 0-1
- TLR2/TLR6/biglycan_complex: symbol csa23; levels 0-1
- HLA-B/LILRB1_complex: symbol csa396; levels 0-1; fixed
- STAT5/CRKL_complex: symbol csa405; levels 0-1
- CD40LG/ITGB1/ITGA1_complex: symbol csa458; levels 0-1; fixed
- JAK1/TYK2_complex: symbol csa462; levels 0-1
- JAK1/JAK2_complex: symbol csa464; levels 0-1
- TRADD/TRAF2/RIP1_complex: symbol csa4; levels 0-1
- IL1R_complex: symbol csa467; levels 0-1; fixed
- IL18_M1 macrophage : Extracellular Space: symbol sa1; levels 0-1
- p38 MAP KINASE_phosphorylated_M1 macrophage : nucleus: symbol sa2; levels 0-1
- MK2_phosphorylated: symbol sa3; levels 0-1; fixed
- TAK1: symbol sa5; levels 0-1; fixed
- NIK: symbol sa7; levels 0-1
- MYD88: symbol sa9; levels 0-1
- MKK3_phosphorylated: symbol sa12; levels 0-1
- IL15: symbol sa15; levels 0-1
- IL6_M1 macrophage : Extracellular Space: symbol sa16; levels 0-1
- c5a: symbol sa18; levels 0-1; fixed
- IL1B_M1 macrophage : Extracellular Space: symbol sa20; levels 0-1
- TRADD: symbol sa22; levels 0-1
- NFKBIA_phosphorylated: symbol sa23; levels 0-1
- p38 MAP KINASE_phosphorylated_M1 macrophage : Cytoplasm: symbol sa24; levels 0-1
- TNF_M1 macrophage : Extracellular Space: symbol sa26; levels 0-1
- TLR5: symbol sa27; levels 0-1; fixed
- IRAK4_phosphorylated: symbol sa30; levels 0-1
- IRAK1: symbol sa31; levels 0-1; fixed
- TRAF6_ubiquitinated: symbol sa32; levels 0-1
- PP4: symbol sa33; levels 0-1; fixed
- TAB1: symbol sa34; levels 0-1; fixed
- TAB2_phosphorylated: symbol sa35; levels 0-1
- IRAK3: symbol sa38; levels 0-1; fixed
- MEKK1: symbol sa42; levels 0-1; fixed
- ECSIT: symbol sa43; levels 0-1; fixed
- TPL2: symbol sa44; levels 0-1
- NFKB1: symbol sa45; levels 0-1
- MEK1_phosphorylated: symbol sa47; levels 0-1
- MEK2_phosphorylated: symbol sa49; levels 0-1
- ERK1_phosphorylated_M1 macrophage : Cytoplasm: symbol sa52; levels 0-1
- AP-1: symbol sa53; levels 0-1
- AP-1_phosphorylated: symbol sa54; levels 0-1
- MKK6_phosphorylated: symbol sa56; levels 0-1
- MKK4_phosphorylated: symbol sa58; levels 0-1
- MKK7_phosphorylated: symbol sa60; levels 0-1
- JNK1_phosphorylated_M1 macrophage : Cytoplasm: symbol sa62; levels 0-1
- JNK1_phosphorylated_M1 macrophage : nucleus: symbol sa63; levels 0-1
- TNFA_rna: symbol sa80; levels 0-1
- Bcl2_rna: symbol sa83; levels 0-1
- XIAP: symbol sa88; levels 0-1
- cFLIP: symbol sa92; levels 0-1
- IL12_M1 macrophage : Extracellular Space: symbol sa96; levels 0-1
- COX2_rna: symbol sa98; levels 0-1
- CXCL1_M1 macrophage : Secreted components: symbol sa103; levels 0-1
- CCL3: symbol sa107; levels 0-1
- TNFAIP3_rna: symbol sa109; levels 0-1
- biglycan_simple_molecule: symbol sa112; levels 0-1; fixed
- IRF5_ubiquitinated: symbol sa115; levels 0-1
- Rac1: symbol sa119; levels 0-1
- PI3K: symbol sa121; levels 0-1
- AKT1: symbol sa123; levels 0-1
- CASP9: symbol sa125; levels 0-1
- RAF1: symbol sa129; levels 0-1
- TRAM1: symbol sa134; levels 0-1
- TRAF3: symbol sa136; levels 0-1
- IRF3_phosphorylated: symbol sa139; levels 0-1
- IRF7: symbol sa142; levels 0-1
- OPN: symbol sa152; levels 0-1; fixed
- CXCL10: symbol sa153; levels 0-1
- CXCL11: symbol sa157; levels 0-1
- CXCL9: symbol sa160; levels 0-1
- CD40: symbol sa165; levels 0-1
- CD80: symbol sa168; levels 0-1
- CD86: symbol sa171; levels 0-1
- DNA_simple_molecule: symbol sa176; levels 0-1; fixed
- dsRNA_simple_molecule: symbol sa177; levels 0-1; fixed
- TRIF: symbol sa179; levels 0-1
- ERK1_phosphorylated_M1 macrophage : nucleus: symbol sa180; levels 0-1
- cIAP1: symbol sa183; levels 0-1; fixed
- cFLIP_ubiquitinated: symbol sa185; levels 0-1
- ITCH_phosphorylated: symbol sa187; levels 0-1
- ASK1: symbol sa189; levels 0-1
- Prkcd: symbol sa190; levels 0-1; fixed
- NFAT5: symbol sa192; levels 0-1
- CCL5: symbol sa199; levels 0-1
- JAG1: symbol sa206; levels 0-1
- BCL3_rna: symbol sa208; levels 0-1
- MMP9: symbol sa215; levels 0-1
- MMP14: symbol sa220; levels 0-1
- Vegfc_rna: symbol sa222; levels 0-1
- CSF2_M1 macrophage : Extracellular Space: symbol sa226; levels 0-1
- NOS2: symbol sa228; levels 0-1
- NOS2_phosphorylated: symbol sa229; levels 0-1
- BCL2_M1 macrophage :Mitochondria membrane: symbol sa231; levels 0-1
- BCL2_M1 macrophage :Mitochondria membrane_active: symbol sa232; levels 0-1
- BAD: symbol sa233; levels 0-1; fixed
- FADD: symbol sa235; levels 0-1
- CASP8: symbol sa237; levels 0-1
- CASP3: symbol sa239; levels 0-1
- CASP7: symbol sa241; levels 0-1
- TRAF1_rna: symbol sa243; levels 0-1
- CCL4: symbol sa248; levels 0-1
- MMP3: symbol sa252; levels 0-1
- CCL20: symbol sa256; levels 0-1
- BAX: symbol sa259; levels 0-1
- apoptosis_M1_macrophage_phenotype: symbol sa260; levels 0-1
- angiogenesis_signal_phenotype: symbol sa261; levels 0-1
- inflammation_signal_phenotype: symbol sa265; levels 0-1
- Matrix degradation_signal_phenotype: symbol sa266; levels 0-1
- T cells activation_signal_phenotype: symbol sa267; levels 0-1
- proliferation/survival_M1_macrophage_phenotype: symbol sa268; levels 0-1
- osteoclastogenesis_M1_macrophage_phenotype: symbol sa269; levels 0-1
- IFNa_M1 macrophage : Extracellular Space: symbol sa273; levels 0-1
- IFNb_M1 macrophage : Extracellular Space: symbol sa274; levels 0-1
- MDM2_phosphorylated: symbol sa278; levels 0-1
- p53_phosphorylated: symbol sa280; levels 0-1
- BCL2L1_M1 macrophage :Mitochondria: symbol sa281; levels 0-1
- BCL2L1_M1 macrophage :Mitochondria_active: symbol sa282; levels 0-1
- Mcl1_rna: symbol sa285; levels 0-1
- Bim: symbol sa286; levels 0-1
- IFNg_M1 macrophage : Extracellular Space: symbol sa287; levels 0-1
- STAT2: symbol sa290; levels 0-1; fixed
- STAT1: symbol sa292; levels 0-1
- IRF9: symbol sa293; levels 0-1; fixed
- SOS1: symbol sa295; levels 0-1
- HRAS: symbol sa297; levels 0-1
- p21_rna: symbol sa300; levels 0-1
- NICD: symbol sa307; levels 0-1
- NCID: symbol sa308; levels 0-1
- HES1_rna: symbol sa313; levels 0-1
- HEY1_rna: symbol sa316; levels 0-1
- IL10_rna: symbol sa326; levels 0-1
- STAT3: symbol sa331; levels 0-1
- IL23_M1 macrophage : Extracellular Space: symbol sa333; levels 0-1
- INHBA: symbol sa334; levels 0-1; fixed
- CypA: symbol sa335; levels 0-1; fixed
- p15_rna: symbol sa347; levels 0-1
- SARA: symbol sa349; levels 0-1
- SMAD2_phosphorylated: symbol sa350; levels 0-1
- SMAD4: symbol sa351; levels 0-1; fixed
- SOCS3_rna: symbol sa352; levels 0-1
- CCL2_M1 macrophage : Extracellular Space: symbol sa367; levels 0-1
- CSF1_rna: symbol sa368; levels 0-1
- STAT4: symbol sa377; levels 0-1
- IL4_rna: symbol sa385; levels 0-1
- Vegfa_rna: symbol sa390; levels 0-1
- Vegfb_rna: symbol sa394; levels 0-1
- CXCL12_M1 macrophage : Extracellular Space: symbol sa397; levels 0-1
- ARRB2: symbol sa400; levels 0-1
- GNAI3: symbol sa402; levels 0-1
- c-FOS_M1 macrophage : Cytoplasm_active: symbol sa403; levels 0-1
- c-JUN_phosphorylated_M1 macrophage : Cytoplasm: symbol sa404; levels 0-1
- c-JUN: symbol sa405; levels 0-1
- c-FOS_M1 macrophage : Cytoplasm: symbol sa406; levels 0-1
- TSG6: symbol sa407; levels 0-1; fixed
- c-FOS_M1 macrophage : nucleus: symbol sa408; levels 0-1
- c-JUN_phosphorylated_M1 macrophage : nucleus: symbol sa409; levels 0-1
- Hif1b: symbol sa411; levels 0-1; fixed
- Hif1a: symbol sa412; levels 0-1; fixed
- IL18_M1 macrophage : Cytoplasm: symbol sa419; levels 0-1
- IL1B_M1 macrophage : Cytoplasm: symbol sa420; levels 0-1
- Casp1: symbol sa421; levels 0-1; fixed
- NLRP3: symbol sa422; levels 0-1
- ASC: symbol sa423; levels 0-1; fixed
- FAS: symbol sa427; levels 0-1
- DAXX: symbol sa428; levels 0-1
- FOXO_M1 macrophage : Cytoplasm: symbol sa433; levels 0-1
- FOXO_M1 macrophage : nucleus: symbol sa435; levels 0-1
- Sirt1: symbol sa437; levels 0-1; fixed
- CXCR1: symbol sa441; levels 0-1; fixed
- IL8_M1 macrophage : Extracellular Space: symbol sa442; levels 0-1
- Src: symbol sa444; levels 0-1
- HBGEF: symbol sa448; levels 0-1; fixed
- IL23_M1 macrophage : Secreted components: symbol sa2445; levels 0-1
- IL12_M1 macrophage : Secreted components: symbol sa2446; levels 0-1
- IL6_M1 macrophage : Secreted components: symbol sa2447; levels 0-1
- IFNg_M1 macrophage : Secreted components: symbol sa2448; levels 0-1
- IFNb_M1 macrophage : Secreted components: symbol sa2449; levels 0-1
- IFNa_M1 macrophage : Secreted components: symbol sa2450; levels 0-1
- FASL_M1 macrophage : Secreted components: symbol sa2451; levels 0-1
- IL8_M1 macrophage : Secreted components: symbol sa2452; levels 0-1
- CXCL12_M1 macrophage : Secreted components: symbol sa2453; levels 0-1
- CCL2_M1 macrophage : Secreted components: symbol sa2454; levels 0-1
- CSF2_M1 macrophage : Secreted components: symbol sa2455; levels 0-1
- TNF_M1 macrophage : Secreted components: symbol sa2456; levels 0-1
- IL18_M1 macrophage : Secreted components: symbol sa2457; levels 0-1
- IL1B_M1 macrophage : Secreted components: symbol sa2461; levels 0-1
- CCl21: symbol sa2495; levels 0-1; fixed
- CD84: symbol sa2530; levels 0-1
- PRKCQ: symbol sa2541; levels 0-1; fixed
- IKK2_phosphorylated: symbol sa2543; levels 0-1
- IKK1_phosphorylated: symbol sa2546; levels 0-1; fixed
- NFKBIE: symbol sa2550; levels 0-1
- TNFSF11: symbol sa2602; levels 0-1; fixed; UniProt O14788 TNFSF11; GeneID 8600; Ensembl ENSG00000120659; hgnc 11926; hgnc TNFSF11; refseq NM_003701
- col4a4: symbol sa2636; levels 0-1; fixed
- PTK2: symbol sa2649; levels 0-1
- INHBB: symbol sa2688; levels 0-1; fixed
- EDN1: symbol sa2836; levels 0-1
- vcan: symbol sa2876; levels 0-1
- AREG: symbol sa3111; levels 0-1
- CD40LG: symbol sa3115; levels 0-1
- SEMA4A: symbol sa3159; levels 0-1
- ICAM1: symbol sa3182; levels 0-1
- CXCL1_M1 macrophage : Extracellular Space: symbol sa3188; levels 0-1; hgnc 4602; hgnc CXCL1; UniProt P09341 CXCL1; Ensembl ENSG00000163739; GeneID 2919; refseq NM_001511
- IFNE: symbol sa3200; levels 0-1; fixed
- gal: symbol sa3257; levels 0-1; fixed
- RHOA: symbol sa3266; levels 0-1
- PTPN6: symbol sa3309; levels 0-1
- SYK: symbol sa3311; levels 0-1
- PIK3AP1_phosphorylated: symbol sa3313; levels 0-1
- CRKL_phosphorylated: symbol sa3360; levels 0-1
- STAT5_phosphorylated: symbol sa3362; levels 0-1
- c-Myc_rna: symbol sa3367; levels 0-1
- CXCL16: symbol sa3645; levels 0-1
- LTA: symbol sa3655; levels 0-1
- col4a5: symbol sa3714; levels 0-1; fixed
- CXCL13: symbol sa3717; levels 0-1; fixed
- HMGB1: symbol sa3731; levels 0-1
- JAK2: symbol sa3818; levels 0-1
- JAK1: symbol sa3825; levels 0-1
- TRAF6: symbol sa10; levels 0-1; fixed
- osteoclastogenesis_signal_phenotype: symbol sa3830; levels 0-1
- proliferation/survival_signal_phenotype: symbol sa3831; levels 0-1
- apoptosis_signal_phenotype: symbol sa3832; levels 0-1
- FASL_M1 macrophage : Extracellular Space: symbol sa3833; levels 0-1
- Cell chemotaxis/migration_signal_phenotype: symbol sa3834; levels 0-1
- SMAD7: symbol sa3835; levels 0-1; fixed
- INPP5A: symbol sa3836; levels 0-1; fixed
- DUSP1: symbol sa3837; levels 0-1; fixed
- PRKG1: symbol sa3838; levels 0-1; fixed

Logical rules
- IL18/IL18R1_complex: level 1 if sa1 = 1; otherwise 0
   inputs: IL18_M1 macrophage : Extracellular Space (activates)
   PMID 10679398
- TRAF2/TRAF6_complex: level 1 if csa290 = 1; otherwise 0
   inputs: TNFSF11/TNFRSF11_complex (activates)
   Reference hsa04064+7189
- TRAF6/TAB1/TAB2/TAK1_complex: level 1 if sa32 = 1 and sa35 = 1 and sa34 = 1 and sa5 = 1 and sa34 = 1 and csa466 = 1; otherwise 0
   inputs: TRAF6_ubiquitinated (activates), TAB2_phosphorylated (activates), TAB1 (activates), TAK1 (activates), TRAF2/TRAF6_complex (activates)
   PMID 11518704
   Reference hsa04064+6887
- RELA/NFKB1_complex_M1 macrophage : nucleus: level 1 if (sa335 = 1 or sa190 = 1) and csa13 = 1; otherwise 0
   inputs: RELA/NFKB1_complex_M1 macrophage : Cytoplasm (activates), CypA (activates), Prkcd (activates)
   PMID 9824778, PMID 8630106
- IKK_complex: level 1 if csa16 = 1 or csa3 = 1 or sa123 = 1 or csa38 = 1 or sa7 = 1 or csa4 = 1 or csa42 = 1; otherwise 0
   inputs: TRAF6/TAB1/TAB2/TAK1_complex (activates), TRAF6/ECSIT/MEKK1/TAB1/TAB2/TAK1_complex (activates), AKT1 (activates), TRAF2/RIP1/TRADD/TAK1/TAB1/TAB2_complex (activates), NIK (activates), TRADD/TRAF2/RIP1_complex (activates), CSF2RA/CSF2RB/CSF2_complex (activates)
   PMID 10837071, PMID 9689078, PMID 18292232, PMID 10795740, PMID 19609947, PMID 26896735
   Reference hsa04620+6885 Reference hsa04151+207 Reference hsa04668+6885
- RELA/NFKB1_complex_M1 macrophage : Cytoplasm: level 1 if (csa8 = 1 or csa26 = 1) and csa2 = 1 or csa280 = 1 and csa279 = 1; otherwise 0
   inputs: NFKBIA/RELA/NFKB1_complex (activates), IKK_complex (activates), IKKE/TBK1/TRAF3_complex (activates), RELA/NFKB1/NFKBIE_complex (activates), IKK1/IKK2_complex (activates)
   PMID 16301742, PMID 12692549, PMID 27014261, PMID 17804627, PMID 17047224, PMID 15352157
   Reference hsa04620+4790
- TRAF6/IRAK1/IRAK4_complex: level 1 if sa10 = 1 and csa33 = 1 and sa38 = 0; otherwise 0
   inputs: TRAF6 (activates), IRAK1/IRAK4_complex (activates), IRAK3 (inhibits)
   PMID 11518704
- TRAF6/ECSIT/MEKK1/TAB1/TAB2/TAK1_complex: level 1 if sa42 = 1 and sa43 = 1 and sa32 = 1 and sa5 = 1 and sa34 = 1 and sa35 = 1; otherwise 0
   inputs: MEKK1 (activates), ECSIT (activates), TRAF6_ubiquitinated (activates), TAK1 (activates), TAB1 (activates), TAB2_phosphorylated (activates)
   PMID 10465784
- TNF/TNFRSF1A_complex: level 1 if sa26 = 1; otherwise 0
   inputs: TNF_M1 macrophage : Extracellular Space (activates)
   PMID 16474009
- MYD88/TIRAP/TOLLIP_complex: level 1 if csa28 = 1 or csa23 = 1; otherwise 0
   inputs: TLR1/TLR2/biglycan_complex (activates), TLR2/TLR6/biglycan_complex (activates)
   Reference hsa04620+7097 Reference hsa04620+10333
- TLR9/DNA_complex: level 1 if sa176 = 1; otherwise 0
   inputs: DNA_simple_molecule (activates)
- IL1/IL1R_complex: level 1 if sa20 = 1 and csa467 = 1; otherwise 0
   inputs: IL1B_M1 macrophage : Extracellular Space (activates), IL1R_complex (activates)
   PMID 3011895
- SHP2/GRB2_complex: level 1 if sa3818 = 1 or csa464 = 1 or csa462 = 1 or csa460 = 1; otherwise 0
   inputs: JAK2 (activates), JAK1/JAK2_complex (activates), JAK1/TYK2_complex (activates), JAK2/TYK2_complex (activates)
   PMID 9794795, PMID 22215012
   Reference hsa04630+5781 Reference hsa04630+3717
- GAL/GALR2_complex: level 1 if sa3257 = 1; otherwise 0
   inputs: gal (activates)
   PMID 17604107
- TRAM1/TRIF_complex: level 1 if sa179 = 1 and sa134 = 1; otherwise 0
   inputs: TRIF (activates), TRAM1 (activates)
   PMID 21826793
- GNA12/GNA13_complex: level 1 if csa384 = 1; otherwise 0
   inputs: GAL/GALR2_complex (activates)
   PMID 109805993
- IRAK1/IRAK4_complex: level 1 if sa30 = 1 and sa31 = 1; otherwise 0
   inputs: IRAK4_phosphorylated (activates), IRAK1 (activates)
   PMID 30076215, PMID 20862390
   Reference hsa04620+3654
- TLR3/dsRNA_complex: level 1 if sa177 = 1; otherwise 0
   inputs: dsRNA_simple_molecule (activates)
- TRAF2/RIP1/TRADD/TAK1/TAB1/TAB2_complex: level 1 if csa4 = 1 and sa5 = 1 and sa35 = 1 and sa34 = 1; otherwise 0
   inputs: TRADD/TRAF2/RIP1_complex (activates), TAK1 (activates), TAB2_phosphorylated (activates), TAB1 (activates)
   PMID 12547194, PMID 16260783
- GNB/GNG_complex: level 1 if (csa86 = 1 or csa92 = 1 or csa272 = 1 or csa377 = 1) and csa88 = 1; otherwise 0
   inputs: GNB/GNG/GNAI3_complex (activates), CCL2/CCR2_complex (activates), CXCR1/IL8_complex (activates), CCL21/CCR7_complex (activates), CXCL1/CXCR1_complex (activates)
   Reference hsa04062+1230 Reference hsa04062+3577
- ACVR2A/ACVR2B/INHBB_complex: level 1 if sa2688 = 1 and csa70 = 1; otherwise 0
   inputs: INHBB (activates), ACVR2A/ACVR2B_complex (activates)
   Reference hsa04350+3625
- STAT3/STAT3_complex: level 1 if sa331 = 1; otherwise 0
   inputs: STAT3 (activates)
   PMID 27734410
- IFNAR1/IFNAR2/IFNb_complex: level 1 if sa274 = 1 and csa43 = 1; otherwise 0
   inputs: IFNb_M1 macrophage : Extracellular Space (activates), IFNAR1/IFNAR2_complex (activates)
   Reference hsa04151+3455
- STAT4/STAT4_complex: level 1 if sa377 = 1; otherwise 0
   inputs: STAT4 (activates)
- RXRa/NUR77_complex: level 1 if sa123 = 0; otherwise 0
   inputs: AKT1 (inhibits)
   Reference hsa04151+207
- IKKE/TBK1/TRAF3_complex: level 1 if sa136 = 1 and csa58 = 1; otherwise 0
   inputs: TRAF3 (activates), IKKE/TBK1_complex (activates)
   PMID 24929003
   Reference hsa04620+7187
- TLR1/TLR2/biglycan_complex: level 1 if sa112 = 1 and csa25 = 1; otherwise 0
   inputs: biglycan_simple_molecule (activates), TLR1/TLR2_complex (activates)
- NICD/CSL/SKIP/MAML1/ep300_complex: level 1 if sa307 = 1; otherwise 0
   inputs: NICD (activates)
- FASL/FAS_complex: level 1 if sa3833 = 1 and sa427 = 1; otherwise 0
   inputs: FASL_M1 macrophage : Extracellular Space (activates), FAS (activates)
   Reference hsa04210+355
- HIF1_complex: level 1 if sa412 = 1 and sa411 = 1; otherwise 0
   inputs: Hif1a (activates), Hif1b (activates)
   PMID 24099156
- JAK2/TYK2_complex: level 1 if csa81 = 1; otherwise 0
   inputs: IL12RB/IL12_complex (activates)
   https://www.sinobiological.com/pathways/il12-signaling-pathway